Caption: Network diagram of differently expressed probe profiling. The position of the IAA metabolic sub-network was displayed with black arrow. a Network diagram based on 1331 up-regulated probes over three fold-change between fertile monocyte anthers (Fer-anther) and F1 tetrad panicles (F1-rachis), which showed the complex metabolic network. b Network diagram based on 875 up-regulated probes over three fold-change between anthers at tetrad stage of sterile plant (Ste-anther) and anthers at F1 tetrad stage (Ste-rachis), which showed inddoxal compound was the connection node from the sub-network to the amino acid metabolism main network. c The main network diagram of 347 up-regulated probes over five fold-change between anthers at tetrad stage of sterile plant (Ste-anther) and anthers at F1 tetrad stage (Ste-rachis), which showed IAA sub-network and regulation route. d The structure of IAA metabolic sub-network. It contained 4 nodes of inddoxal biosynthesis, inddoxal metabolism, alkaloid biosynthesis and alkaloid metabolism
Paper: Profiling of indole metabolic pathway in thermo-sensitive Bainong male sterile line in wheat (Triticum aestivum L.). Qing Su, et al. Physiol Mol Biol Plants. 2019 Jan;25(1):263-275. PMC6352539, F2
Pathway figure: Network diagram of differently expressed probe profiling
